FAM81A (Homo sapiens): relations recorded in Comparative Toxicogenomics Database
This database curates links between chemicals and genes. Its gene-to-gene pairs are inferred by rule, often only because both genes are linked to the same chemical, so the cited papers may not show a direct effect.

FAM81A is affected by CGP 52608 [PMID 28238834]; Copper [PMID 20971185]; N(alpha)-methyl-L-tryptophan [PMID 31054353]; Vincristine [PMID 23649840]; aflatoxin B1 [PMID 27153756]; all-trans-retinoic acid [PMID 23724009]; amiodarone [PMID 19774075]; benzo[a]pyrene [PMID 22316170, 27901495, 32234424]; bisphenol A [PMID 31601247]; butanal [PMID 26079696]; calcitriol [PMID 21592394]; ethyl methanesulfonate [PMID 23649840]; formaldehyde [PMID 23649840]; fulvestrant [PMID 31601247]; methyl methanesulfonate [PMID 23649840]; nickel sulfate [PMID 22714537]; pentanal [PMID 26079696]; sodium arsenite [PMID 29301061]; temozolomide [PMID 31758290]; testosterone [PMID 21592394]; triclosan [PMID 30510588].
FAM81A is in a complex with RORA.